Pathway: thiamine diphosphate biosynthesis
Organism: Leptospira interrogans serogroup Icterohaemorrhagiae serovar Lai (strain 56601)

Class: Cofactor biosynthesis

Member: Phosphomethylpyrimidine synthase, gene thiC (LA_0980), UniProt Q8F7G5, EC 4.1.99.17
  5-amino-1-(5-phospho-beta-D-ribosyl)imidazole + S-adenosyl-L-methionine = 4-amino-2-methyl-5-(phosphooxymethyl)pyrimidine + CO + 5'-deoxyadenosine + formate + L-methionine + 3 H(+) [RHEA:24840]
  Cofactors: [4Fe-4S] cluster
  Evidence for the pathway: by sequence model

Sub-pathway: 4-methyl-5-(2-phosphoethyl)-thiazole from 5-(2-hydroxyethyl)-4-methylthiazole
Step 1 of 1: Hydroxyethylthiazole kinase, gene thiM (LA_3365), UniProt Q8F0X6, EC 2.7.1.50
  5-(2-hydroxyethyl)-4-methylthiazole + ATP = 4-methyl-5-(2-phosphooxyethyl)-thiazole + ADP + H(+) [RHEA:24212]
  Cofactors: Mg(2+)
  Function: Catalyzes the phosphorylation of the hydroxyl group of 4-methyl-5-beta-hydroxyethylthiazole (THZ).
  Evidence for the pathway: by sequence model

Sub-pathway: thiamine diphosphate from thiamine phosphate
Step 1 of 1: Thiamine-monophosphate kinase, gene thiL (LA_3412), UniProt Q8F0S9, EC 2.7.4.16
  thiamine phosphate + ATP = thiamine diphosphate + ADP [RHEA:15913]
  Evidence for the pathway: by sequence model
